Source: MetaCyc pathway diagram

Processes:
1. L-canavanine + H2O => H+ + urea + L-canaline
   catalysed by: arginase
2. L-canaline + 2 H+ + NADPH => L-homoserine + ammonium + NADP+
   catalysed by: canaline reductase (inhibited by carboxymethoxylamine, N-ethylmaleimide, hydroxylamine)

This is the pathway L-canavanine degradation I

Identifier: PWY-31
